Linseed Oil
Rattus norvegicus, Comparative Toxicogenomics Database, MeSH D008043

Interactions in context:
- [Linseed Oil co-treated with Nitroprusside] results in increased activity of CAT protein (PMID 25964379)
- Linseed Oil inhibits the reaction [Arsenic Trioxide results in decreased activity of CAT protein] (PMID 28209094)
- Linseed Oil inhibits the reaction [Nitroprusside results in decreased activity of G6PD protein] (PMID 25964379)
- Linseed Oil inhibits the reaction [Nitroprusside results in increased activity of GPT protein] (PMID 25964379)

Effects on cell and tissue processes:
- Linseed Oil inhibits the reaction [[Streptozocin affects amino acid metabolic process] which results in decreased abundance of pentosidine], in Serum (PMID 25669659)
- Linseed Oil inhibits the reaction [Nitroprusside results in increased apoptotic process], in Hepatocytes (PMID 25964379)
- Linseed Oil inhibits the reaction [Nitroprusside results in decreased cellular metabolic process], in Hepatocytes (PMID 25964379)
- Linseed Oil inhibits the reaction [[Nitroprusside results in increased detection of oxidative stress] which results in increased abundance of Lipid Peroxides], in Liver (PMID 25964379)
- Linseed Oil inhibits the reaction [[Streptozocin results in increased detection of oxidative stress] which results in increased abundance of Malondialdehyde], in Brain (PMID 25669659)
- Linseed Oil inhibits the reaction [[Streptozocin results in increased detection of oxidative stress] which results in increased abundance of Nitric Oxide], in Brain (PMID 25669659)
- Linseed Oil inhibits the reaction [[Streptozocin affects dopamine metabolic process] which results in increased abundance of Dopamine], in Brain (PMID 25669659)
- Linseed Oil inhibits the reaction [[Nitroprusside affects glucose metabolic process] which results in decreased abundance of Glucose], in Liver (PMID 25964379)
- Linseed Oil inhibits the reaction [Arsenic Trioxide results in decreased glutathione biosynthetic process], in Heart (PMID 28209094)
- Linseed Oil inhibits the reaction [Arsenic Trioxide results in decreased glutathione peroxidase activity], in Heart (PMID 28209094)
- Linseed Oil inhibits the reaction [Nitroprusside results in decreased glutathione peroxidase activity], in Liver (PMID 25964379)
- Linseed Oil inhibits the reaction [Arsenic Trioxide results in decreased glutathione transferase activity], in Heart (PMID 28209094)
- Linseed Oil inhibits the reaction [Nitroprusside results in increased hexokinase activity], in Liver (PMID 25964379)
- Linseed Oil inhibits the reaction [Nitroprusside results in increased L-aspartate:2-oxoglutarate aminotransferase activity], in Serum (PMID 25964379)
- Linseed Oil inhibits the reaction [Arsenic Trioxide results in increased lipid catabolic process], in Heart (PMID 28209094)
- Linseed Oil inhibits the reaction [Nitroprusside results in decreased malate dehydrogenase activity], in Liver (PMID 25964379)
- Linseed Oil inhibits the reaction [[Nitroprusside affects reactive nitrogen species metabolic process] which results in increased abundance of Nitrites], in Liver (PMID 25964379)
- Linseed Oil inhibits the reaction [Arsenic Trioxide results in decreased superoxide dismutase activity], in Heart (PMID 28209094)
- Linseed Oil inhibits the reaction [Nitroprusside results in decreased superoxide dismutase activity], in Liver (PMID 25964379)
